Polypeptide chain elongation in Shigella boydii serotype 4 (strain Sb227)

Class: Protein biosynthesis

Member: Elongation factor P, gene efp (SBO_4309), UniProt Q31T82
  Location: Cytoplasm
  Function: Involved in peptide bond synthesis. Alleviates ribosome stalling that occurs when 3 or more consecutive Pro residues or the sequence PPG is present in a protein, possibly by augmenting the peptidyl transferase activity of the ribosome. Modification of Lys-34 is required for alleviation.
  Evidence for the pathway: by sequence model
Member: Elongation factor protein EfpL, gene efpL (SBO_2153), UniProt Q31YX9
  Location: Cytoplasm
  Function: Involved in peptide bond synthesis. Alleviates ribosome stalling at di-proline-containing sequences; in rare cases stalled nascent peptides lacking di-Pro can also be rescued.
  Evidence for the pathway: by sequence model
